Organism: Homo sapiens

Regulation collected from pathway and interaction resources:
- IKBKB (Inhibitor of nuclear factor kappa-B kinase subunit beta) acts on [this gene product] [BioGRID, HPRD, InnateDB, PhosphoPoint; PMID 32889079, 14585990]
- CHUK (Inhibitor of nuclear factor kappa-B kinase subunit alpha) acts on [this gene product] [HPRD, InnateDB, PhosphoPoint; PMID 14585990]
- RIPK1 (Receptor-interacting serine/threonine-protein kinase 1) acts on [this gene product] [HPRD, InnateDB, PhosphoPoint; PMID 14585990]
- AR (Androgen receptor) regulates transcription of [this gene product] [HTRIdb; PMID 20610535]
- Binding partners, no direction known: DDB1 [DIP, HINT, Lit-BM-17; PMID 19966799, 33961781, 35271311, 16964240, 20551172, 26038816]; IKBKG [HPRD, InnateDB, SPIKE; PMID 14585990, 16189514]; TNFRSF1A [BioGRID, HPRD, SPIKE, Wang; PMID 20458742, 14585990, 16189514]; TRADD [HPRD, InnateDB; PMID 14585990]; TRAF2 [BioGRID, HINT, HPRD, InnateDB, SPIKE; PMID 16876162, 14585990, 16713569]

Intercellular roles and location: intracellular, transmembrane
NetPath pathways: Tumor necrosis factor (TNF) alpha

Target: TRPC4AP
Identifier: Q8TEL6
Protein name: Short transient receptor potential channel 4-associated protein